Pathway figure: Signaling network analysis using Ingenuity Pathway Analysis software involving microRNAs identified from the study indicating the integral role of Akt-regulated microRNAs in EMT and PCa metastasis in the advanced stages
Paper: Modulation in the microRNA repertoire is responsible for the stage-specific effects of Akt suppression on murine neuroendocrine prostate cancer. Abdulrahman Alwhaibi, et al. Heliyon. 2018 Sep;4(9):e00796. PMC6143703, F8
